# Sulfamonomethoxine sodium (JAN)
KEGG drug D02001
Also called: Sulfamonomethoxine sodium monohydrate

[Properties]
Formula: C11H11N4O3S. Na. H2O
Exact mass: 320.0555
Mol weight: 320.30

[Efficacy]
Antibacterial, Folic acid biosynthesis inhibitor

[Targets]
dihydropteroate synthase

[Pathways of the targets]
Folate biosynthesis (ko00790)

[Class]
Antibacterial
DG01787  Sulfonamide antibacterial
DG01786  Long-acting sulfonamide

[Classification]
Drug groups > Antibacterial > DG01787  Sulfonamide antibacterial > DG01786  Long-acting sulfonamide > DG01204  Sulfamonomethoxine
Antimicrobials > Antibacterials > Folic acid biosynthesis inhibitor > Long-acting sulfonamide

[Comment]
Sulfonamide
Chemical structure group: DG01204

[Cross-references]
PubChem: 7849063
LigandBox: D02001
